EC 3.4.15.1: peptidyl-dipeptidase A (BRENDA) (part 3 of 18)
Reaction: release of a C-terminal dipeptide, oligopeptide-/-Xaa-Yaa, when Xaa is not Pro, and Yaa is neither Asp nor Glu. Thus, conversion of angiotensin I to angiotensin II, with increase in vasoconstrictor activity, but no action on angiotensin II
Inhibitors (-) in Homo sapiens: angiotensin II [Soffer 1976, Nishimura 1978, Lanzillo 1977a]; design and properties of N-carboxyalkyldipeptide inhibitors [Patchett 1985]; captopril [Wei 1991, Stewart 1981, Deddish 1996, Ryan 1988, Miska 1988, Ehlers 1986, Lanzillo 1985, Takada 1981, Wei 1992, Miska 1990, Araujo 2000, Lam 2007, Zou 2007, Brugts 2008, Guang 2009b, Wang 2010, Masuyer 2012]; EDTA (recombinant enzyme, restored by ZnSO4) [Wei 1991]; enaprilat [Wei 1991, Corvol 1995]; EDTA [Stewart 1981, Ryan 1988, Takeuchi 1989, Lanzillo 1985, Takada 1981, Harris 1981, Nishimura 1978, Lanzillo 1977a, Depierre 1978, Gordon 2010]; snake venom peptide [Stewart 1981]; captopril (competitive, of great value for use in chronic therapy of human hypertensive disease) [Cushman 1979]; Pyr-Trp-Pro-Arg-Pro-Gln-Ile-Pro (therapeutical useful) [Cushman 1979]; 1-Fluoro-2,4-dinitrobenzene (1 mM, 96% inhibition of N-domain ACE) [Deddish 1996]; ramiprilat [Deddish 1996, Ceconi 2007b]; 1,10-phenanthroline [Ryan 1988, Takada 1981]; 2-mercaptoethanol [Ryan 1988, Takada 1981]; dithiothreitol [Ryan 1988, Takada 1981]; Ile-Pro-Pro [Ryan 1988, Murray 2007]; inhibitors that occur naturally in body fluids [Ryan 1988]; D-3-thio-2-methylpropanoyl-Pro [Takeuchi 1989]; SDS [Takeuchi 1989]; bradykinin-potentiating peptide 9a [Miska 1988, Miska 1990]; bradykinin-potentiating factor SQ 20881 [Sakharov 1987a]; N-[1(S)-carboxy-5-aminopentyl]glycylglycine (weak competitive) [Ehlers 1986]; lisinopril [Lanzillo 1985, Corvol 1995, Bull 1985, Wei 1992, Hu 2001, Lam 2007, Redelinghuys 2006, Brugts 2008, Fried 2009, Gordon 2010, Hocharoen 2013]; captopril (i.e. D-(3-mercapto-2-methylpropanoyl)-L-Pro) [Taira 1985, Corvol 1995]; 2,3-dimercapto-1-propanol [Takada 1981]; 8-hydroxyquinoline [Takada 1981]; bradykinin potentiator C [Takada 1981]; guanethidine (weak) [Takada 1981]; SDS (weak) [Takada 1981]; Teprotide [Takada 1981, Kryukova 2015]; Urea (weak) [Takada 1981]; captopril (i.e. SQ 14225) [Harris 1981]; D-Cys-L-Pro (competitive to hippuryl-His-Leu) [Harris 1981]; L-Cys-L-Pro [Harris 1981]; Arg-Pro-Pro (inhibition of enzyme form I and II, enzyme form III is not inhibited) [Nishimura 1978]; bradykinin [Nishimura 1978, Lanzillo 1977a, Ceconi 2007b]; bradykinin potentiator C (inhibition of enzyme form I and II, enzyme form III is not inhibited) [Nishimura 1978]; 3-mercapto-2-D-methylpropanoyl-L-Pro (i.e. SQ-14,225) [Lanzillo 1977a]; enalaprilate [Wei 1992]; the two homologous domains of human angiotensin I-converting enzyme interact differently with competitive inhibitors [Wei 1992]
Inhibitors (-) in Homo sapiens: trandolaprilat [Wei 1992, Ceconi 2007b]; 15 B1 [Mathey 1989]; 15 B2 [Mathey 1989]; A 58365A [Mathey 1989]; A 58365B [Mathey 1989]; ancovenin [Mathey 1989]; aspergillomarasmine A [Mathey 1989]; aspergillomarasmine B [Mathey 1989]; foroxymithine [Mathey 1989]; K-13 [Mathey 1989]; K-26 [Mathey 1989]; K-4 [Mathey 1989]; L-681,176 [Mathey 1989]; muracein A [Mathey 1989]; muracein B [Mathey 1989]; muracein C [Mathey 1989]; phenacein [Mathey 1989]; talopeptin [Mathey 1989]; WF-10,129 [Mathey 1989]; EDTA (10 mM, complete inhibition of hydrolysis of o-aminobenzoyl-SDK-(dinitrophenyl)-P-OH and o-aminobenzoyl-FRK-(dinitrophenyl)-P-OH of wild-type enzyme, N-domain and C-domain) [Araujo 2000]; pGlu-Asn-Trp-Pro-His-Pro-Gln-Ile-Pro-Pro [Cotton 2002]; pGlu-Gly-Leu-Pro-Pro-Arg-Pro-Lys-Ile-Pro-Pro [Cotton 2002]; pGlu-Gly-Leu-Pro-Pro-Gly-Pro-Pro-Ile-Pro-Pro [Cotton 2002]; pGlu-Trp-Pro-Arg-Pro-Gln-Ile-Pro-Pro [Cotton 2002]; RXP407 [Cotton 2002]; (pE)KWAP [Farias 2006]; (pE)WPRPQIPP [Farias 2006]; LRPARPTSPP [Farias 2006]; LRPARPTSPPA [Farias 2006]; synthetic peptides derived from human collagen XVIII hinge domain with sequences similar to bradykinin potentiating peptides from snake venom [Farias 2006]; PARPTSPP [Farias 2006]; RPARPTSPP [Farias 2006]; Ser-Pro-Pro [Farias 2006]; SSYVHLRPARPTSPP [Farias 2006]; YVHLRPARPTSPP [Farias 2006]; ramipril human physiologically based pharmacokinetic model for the inhibitor [Levitt 2006]; ramiprilat human physiologically based pharmacokinetic model for the inhibitor [Levitt 2006]; N-[(S)-1-(ethoxycarbonyl)-3-phenylpropyl]-L-alanyl-L-proline (i.e. MK 421. Effect of the inhibitor on the components of the renin system in healthy subjects : the drug has a prolonged duration of action and effectively reduces plasma converting enzyme activity, angiotensin II and aldosterone levels and thereby increases sodium diuresis) [Brunner 2004]; N2-[(S)-1-carboxy-3-phenylpropyl]-L-lysyl-L-proline (effect of the inhibitor on the components of the renin system in healthy subjects : the drug has a prolonged duration of action and effectively reduces plasma converting enzyme activity, angiotensin II and aldosterone levels and thereby increases sodium diuresis) [Brunner 2004]; temocapril (chronic treatment with temocapril improves the carotid arterial stiffness in healthy, normotensive elderly, and hence may reduce their risk for cardiovascular disease) [Hayashi 2006]; lisinopril (the inhibitor binds in a highly ordered, extended conformation, with the phenyl group extended in an N-terminal direction and a lysine side chain parallel to the alpha13 helix containing the HEXXH zinc binding motif) [Sturrock 2004]
Inhibitors (-) in Homo sapiens: inhibition by food extract solution from garlic, buckwheat, mushroom, soy sauce, Tokuho A, Tokuho B [Lam 2007]; 2-[([2-[(1-[[(benzyloxy)carbonyl]amino]-2-phenylethyl)(hydroxy)phosphoryl]cyclopentyl]carbonyl)amino]-3-(2,3-dihydro-1H-indol-3-yl)propanoate [Corradi 2007]; RXPA380 (C domain-specific inhibitor) [Corradi 2007]; 1-[(5S)-4-oxo-6-phenyl-5-[(phenylcarbonyl)amino]hexanoyl]-L-proline [Redelinghuys 2006]; 1-[(5S)-5-[(tert-butoxycarbonyl)amino]-4-oxo-6-phenylhexanoyl]-L-proline [Redelinghuys 2006]; N-[(5S)-4-oxo-6-phenyl-5-[(phenylcarbonyl)amino]hexanoyl]-L-phenylalanine [Redelinghuys 2006]; N-[(5S)-4-oxo-6-phenyl-5-[(phenylcarbonyl)amino]hexanoyl]-L-tryptophan [Redelinghuys 2006]; N-[(5S)-5-[(tert-butoxycarbonyl)amino]-4-oxo-6-phenylhexanoyl]-L-phenylalanine [Redelinghuys 2006]; N-[(5S)-5-[(tert-butoxycarbonyl)amino]-4-oxo-6-phenylhexanoyl]-L-tryptophan [Redelinghuys 2006]; (2S)-2-[[(2S)-2-mercapto-3-methylpentanoyl]amino]-3-(1-naphthyl)propanoic acid [Deaton 2008a]; (2S)-2-[[(2S)-2-mercapto-3-methylpentanoyl]amino]-3-(2-naphthyl)propanoic acid [Deaton 2008a, Deaton 2008b]; (2S)-2-[[(2S)-2-mercapto-3-methylpentanoyl]amino]-3-phenylpropanoic acid [Deaton 2008a]; (2S)-2-[[(2S)-2-mercapto-3-methylpentanoyl]amino]propanoic acid [Deaton 2008a]; (2S)-3-(4-hydroxyphenyl)-2-[[(2S)-2-mercapto-3-methylpentanoyl]amino]propanoic acid [Deaton 2008a]; (2S)-3-biphenyl-2-yl-2-[[(2S)-3-methyl-2-sulfanylpentanoyl]amino]propanoic acid [Deaton 2008a, Deaton 2008b]; (2S)-3-biphenyl-3-yl-2-[[(2S)-3-methyl-2-sulfanylpentanoyl]amino]propanoic acid [Deaton 2008a, Deaton 2008b]; (2S)-3-biphenyl-4-yl-2-[[(2S)-3-methyl-2-sulfanylpentanoyl]amino]propanoic acid [Deaton 2008a, Deaton 2008b]; 2-(benzyloxy)-N-[(2S)-3-methyl-2-sulfanylpentanoyl]-L-phenylalanine [Deaton 2008a, Deaton 2008b]; 3-(benzyloxy)-N-[(2S)-3-methyl-2-sulfanylpentanoyl]-L-phenylalanine [Deaton 2008a, Deaton 2008b]; N-[(2S)-3-methyl-2-sulfanylpentanoyl]-2-phenoxy-L-phenylalanine [Deaton 2008a, Deaton 2008b]; N-[(2S)-3-methyl-2-sulfanylpentanoyl]-3-phenoxy-L-phenylalanine [Deaton 2008a, Deaton 2008b]; N-[(2S)-3-methyl-2-sulfanylpentanoyl]-O-phenyl-L-tyrosine [Deaton 2008a, Deaton 2008b]; N-[(2S)-3-methyl-2-sulfanylpentanoyl]-O-[4-(trifluoromethyl)benzyl]-L-tyrosine [Deaton 2008a, Deaton 2008b]; O-(2,4-difluorobenzyl)-N-[(2S)-3-methyl-2-sulfanylpentanoyl]-L-tyrosine [Deaton 2008a, Deaton 2008b]; O-(3,4-difluorobenzyl)-N-[(2S)-3-methyl-2-sulfanylpentanoyl]-L-tyrosine [Deaton 2008a, Deaton 2008b]
Inhibitors (-) in Homo sapiens: O-(4-fluorobenzyl)-N-[(2S)-3-methyl-2-sulfanylpentanoyl]-L-tyrosine [Deaton 2008a, Deaton 2008b]; O-benzyl-N-[(2S)-3-methyl-2-sulfanylpentanoyl]-L-tyrosine [Deaton 2008a, Deaton 2008b]; O-[3,5-bis(trifluoromethyl)benzyl]-N-[(2S)-3-methyl-2-sulfanylpentanoyl]-L-tyrosine [Deaton 2008a]; [[(2S)-2-mercapto-3-methylpentanoyl]amino]acetic acid [Deaton 2008a, Deaton 2008b]; (2S)-3-biphenyl-4-yl-2-[(2-mercapto-2-methylpropanoyl)amino]propanoic acid [Deaton 2008b]; (2S)-3-biphenyl-4-yl-2-[(mercaptoacetyl)amino]propanoic acid [Deaton 2008b]; (2S)-3-biphenyl-4-yl-2-[[(2S)-2-mercaptobutanoyl]amino]propanoic acid [Deaton 2008b]; (2S)-3-biphenyl-4-yl-2-[[(2S)-2-mercaptopropanoyl]amino]propanoic acid [Deaton 2008b]; enalapril (angioedema is a rare but potentially life-threatening adverse effect of angiotensin-converting enzyme inhibitors. Angioedema due to angiotensin-converting enzyme inhibitors usually appears during the first weeks of treatment. Late-onset anioedema is often unrecognized) [Garcia-Pavia 2007]; enalapril (the angiotensin-converting enzyme inhibitor has no effect on the rate of endothelial apoptosis in vitro in HUVEC cells) [Ceconi 2007a]; perindopril (the angiotensin-converting enzyme inhibitor has no effect on the rate of endothelial apoptosis in vitro in HUVEC cells) [Ceconi 2007a]; quinapril (the angiotensin-converting enzyme inhibitor has no effect on the rate of endothelial apoptosis in vitro in HUVEC cells) [Ceconi 2007a]; ramipril (the angiotensin-converting enzyme inhibitor has no effect on the rate of endothelial apoptosis in vitro in HUVEC cells) [Ceconi 2007a]; trandolapril (the angiotensin-converting enzyme inhibitor has no effect on the rate of endothelial apoptosis in vitro in HUVEC cells) [Ceconi 2007a]; LKPNM [Murray 2007]; Val-Pro-Pro [Murray 2007]; Val-Tyr [Murray 2007, Nogata 2009, Darewicz 2014]; ramipril (short-term ramipril treatment adequately reduces angiotensin-converting enzyme activity and blood pressure, but has no significant effects on insulin sensitivity, forearm blood flow, substrate fluxes across the forearm, whole-body substrate oxidation and intramuscular triacylglycerol content in obese insulinresistant subjects) [Goossens 2006]; angiotensin I [Ceconi 2007b]; enalaprilat [Ceconi 2007b, Kryukova 2015]; perindoprilat [Ceconi 2007b]; quinaprilat [Ceconi 2007b]; ramipril (ACE-specific inhibitor) [Lew 2008]; captopril (the relative potency of the inhibitors in the order of decreasing efficieny is: enalaprilat, lisinopril, captopril. The thermodynamic behaviour of the binding process is analyzed) [Andujar-Sanchez 2007]
Inhibitors (-) in Homo sapiens: enalaprilat (the relative potency of the inhibitors in the order of decreasing efficieny is: enalaprilat, lisinopril, captopril. The thermodynamic behaviour of the binding process is analyzed) [Andujar-Sanchez 2007]; lisinopril (the relative potency of the inhibitors in the order of decreasing efficieny is: enalaprilat, lisinopril, captopril. The thermodynamic behaviour of the binding process is analyzed) [Andujar-Sanchez 2007]; Ile-Pro-Pro (casein hydrolysate containing VPP and IPP improves the vascular endothelial dysfunction in subjects with mild hypertension. The continuous intake of VPP and IPP could help to prevent cardiovascular diseases in hypertensive subjects) [Hirota 2007]; Val-Pro-Pro (casein hydrolysate containing VPP and IPP improves the vascular endothelial dysfunction in subjects with mild hypertension. The continuous intake of VPP and IPP could help to prevent cardiovascular diseases in hypertensive subjects) [Hirota 2007]; enalaprilate bradykinin receptor 2 (BDKRB2) BE1 polymorphism influences bradykinin type 2 receptor mediated vasodilation during angiotensin-converting enzyme inhibition [van Guilder 2008]; benazepril (induces isolated visceral angioedema: a rare and under diagnosed adverse effect of angiotensin converting enzyme inhibitors) [Khan 2007]; enalapril [Kum 2008, Wang 2010]; fosinopril [Kum 2008, Wang 2010]; perindopril [Kum 2008, Wang 2010]; benazepril (treatment with angiotensin-converting enzyme inhibitors is of benefit in reducing the progression of renal damage in young patients with moderately proteinuric IgA nephropathy) [Coppo 2007]; ramipril [White 2007, Kohlstedt 2009, Adarkwah 2010, Wang 2010]; enalapril (standing and supine blood pressure decreases significantly in both autosomal-dominant polycystic kidney disease patients and controls after the administration of enalapril on low and high-sodium intakes, with no differences between the two groups) [Doulton 2006]; H2S Zn2+ but not Cd2+, Ca2+ or Mg2+ could counteract the inhibitory effect [Laggner 2007]; ramiprilat (the ACE inhibitor-induced dimerization of angiotensin-converting enzyme, via the C domain of the enzyme, represents the initial step in the angiotensin-converting enzyme signaling pathway that involves the activation of the JNK/c-Jun pathway and leads to changes in endothelial cell gene expression) [Kohlstedt 2006]; inhibition of angiotensin converting enzyme seems to augment catabolism of calcitonin gene related peptide [Kraemer 2006]
Inhibitors (-) in Homo sapiens: (5S)-5-[(N-benzoyl)amino]-4-oxo-6-phenylhexanoyl-L-phenylalanine (the inhibitor has a 30fold higher affinity for the C domain than for the N domain of ACE) [Watermeyer 2008]; (5S)-5-[(N-benzoyl)amino]-4-oxo-6-phenylhexanoyl-L-tryptophan (the inhibitor shows strong C domain selectivity, having almost 1300-fold greater affinity for the C domain than for the N domain of ACE) [Watermeyer 2008]; benazepril [Brugts 2008]; plant methanol extracts from Amaranthus dubius, Amaranthus hybridus, Asystasia gangetica, Galinsoga parviflora, Justicia flava, Oxygonum sinuatum, Physalis viscosa, and Tulbaghia violacea show ACE inhibitory activities [Ramesar 2008]; tannin [Ramesar 2008]; L-Ala-L-Trp [Pentzien 2008]; L-Val-L-Phe [Pentzien 2008]; L-Val-L-Tyr [Pentzien 2008]; fosinopril (administered as a prodrug and then rapidly converted by the liver and the gastrointestinal mucosa to the active form fosinoprilat) [Cesari 2009]; angiotensin-converting enzyme inhibition does not significantly modify major biomarkers of inflammation, hemostasis, and endothelial function, e.g. C-reactive protein, interleukin 6, plasminogen activator inhibitor 1, vascular cell adhesion molecule 1, and endothelin 1, while angiotensin II levels are reduced, overview [Cesari 2009]; the enzyme inhibition by angiotensin-converting enzyme inhibitors is inhibited by aspirin, which can cause therapeutic problems during application of both in treatment of heart failure patients. Angiotensin receptor blockers do not interfere with the bradykinin pathway, detailed overview [Levy 2010]; warfarin [Levy 2010]; angiotensin-converting enzyme inhibitors, ACEIs, treatment of myocardial infarction patients bears is asscoiated with increased mortality, the risk is also existent for renal failure patients, effects of ACEIs on heart failure patients with other diseases or risk factors, overview [Milonas 2010]; perindopril (shows beneficial effects, independent of the presence of cardiovascular risk factors at baseline in all study groups, in patients after myocardial infarction and revascularization, detailed overview) [Bertrand 2009]; (5S)-5-[(N-benzoyl)-amino]-4-oxo-6-phenyl-hexanoyl-L-phenylalanine (phosphinic peptide inhibitor kAF) [Watermeyer 2010]; (5S)-5-[(N-benzoyl)amino]-4-oxo-6-phenylhexanoyl-L-tryptophan (phosphinic peptide inhibitor kAW) [Watermeyer 2010]; lisinopril (the compound shows a 4fold domain-selectivity for the C-domain compared to the N-domain. Active site binding structure, overview) [Watermeyer 2010]
Inhibitors (-) in Homo sapiens: lisW-S (a C-domain-selective derivative of the drug lisinopril. The compound shows a 258fold domain-selectivity for the C-domain compared to the N-domain, that is largely due to the co-operative effect of C-domain-specific residues in the S2' subsite. Interactions in the active site: comparison between N- and C-domain residues, overview) [Watermeyer 2010]; RXPA380 [Watermeyer 2010, Jullien 2010]; angiotensin-converting enzyme inhibitor (ACEi, induces angioedema, a non-allergic bradykinin-induced drug side-effect and clinical life-threatening problem, overview. ACE insertion/deletion and bradykinin B2 receptor polymorphisms are not involved in the development of ACEi-induced angio-oedema) [Bas 2010b]; ACE inhibitors can induce angioedema, overview; ACE-inhibitors in vivo act in a competitive manner and their activity is dependent on their plasma concentration [Bas 2010b]; angiotensin-converting enzyme inhibitors, ACE-I, protect against cardiac toxicity in patients receiving doxorubicin chemotherapy, overview [Blaes 2010]; angiotensin converting enzyme inhibitor (ACE-I, inhibition is impacting both the renin-angiotensin cascade and the degradation metabolism of bradykinin, inhibition mechanism, overview. ACE-I is used as therapeutic agent in congestive heart failure, diabetic nephropathy, hypertension, and coronary artery disease. ACE-I medications can induce chronic cough, hypotension, hyperkalemia, bone marrow depression, angioedema, and rarely, hepatic failure. Angioedema involves a subcutaneous swelling reaction that evolves over several hours and is not associated with itching or pain, pathomechanism, detailed overview) [Hoover 2010]; both angiotensin-converting enzyme inhibitors and angiotensin receptor blockers, e.g. losartan, can slow the progression of diabetic nephropathy, overview [Fried 2009]; rampiril [Fried 2009]; angiotensin converting enzyme inhibitors inhibit angiotensin II formation and affect the bradykinin B1 and B2 receptor, B2R and B2R, signaling, overview. They indirectly potentiate the actions of bradykinin and enzyme-resistant analogues of bradykinin on receptor BR2R, leading to increased release of arachidonic acid and NO, and they increase B2R action as allosteric enhancers, via their C-domain, inducing a conformational change in the enzyme. The inhibitors are useful in therapy of cardiovascular diseases, overview. The bradykinin B1 receptor is directly activated by ACE inhibitors, even in absence of ACE [Erdoes 2010]

References:
[Soffer 1976] Soffer, R.L. Angiotensin-converting enzyme and the regulation of vasoactive peptides (1976), Annu. Rev. Biochem., 45, 73-94.
[Patchett 1985] Patchett, A.A.; Cordes, E.H. The design and properties of N-carboxyalkyldipeptide inhibitors of angiotensin-converting enzyme (1985), Adv. Enzymol. Relat. Areas Mol. Biol., 57, 1-84.
[Wei 1991] Wei, L.; Alhenc-Gelas, F.; Soubrier, F.; Michaud, A.; Corvol, P.; Clauser, E. Expression and characterization of recombinant human angiotensin I-converting enzyme. Evidence for a C-terminal transmembrane anchor and for a proteolytic processing of the secreted recombinant and plasma enzymes (1991), J. Biol. Chem., 266, 5540-5546.
[Stewart 1981] Stewart, T.A.; Weare, J.A.; Erdös, E.G. Human peptidyl dipeptidase (converting enzyme, kininase II) (1981), Methods Enzymol., 80, 450-460.
[Cushman 1979] Cushman, D.W.; Cheung, H.S.; Sabo, E.F.; Rubin, B.; Ondetti, M.A. Development of specific inhibitors of angiotensin I converting enzyme (kininase II) (1979), Fed. Proc., 38, 2778-2782.
[Deddish 1996] Deddish, P.A.; Wang, L.X.; Jackman, H.L.; Michel, B.; Wang, J.; Skidgel, R.A.; Erdös, E.G. Single-domain angiotensin I converting enzyme (kininase II): characterization and properties (1996), J. Pharmacol. Exp. Ther., 279, 1582-1589.
[Ryan 1988] Ryan, J.W. Angiotensin-converting enzyme, dipeptidyl carboxypeptidase I, and its inhibitors (1988), Methods Enzymol., 163, 194-210.
[Takeuchi 1989] Takeuchi, K.; Shimizu, T.; Ohishi, N.; Seyama, Y.; Takaku, F.; Yotsumoto, H. Purification of human lung angiotensin-converting enzyme by high-performance liquid chromatography: properties and N-terminal amino acid sequence (1989), J. Biochem., 106, 442-445.
[Miska 1988] Miska, W.; Croseck, H.; Schill, W.B. Kininase II from human seminal plasma. Isolation and properties (1988), Biol. Chem. Hoppe-Seyler, 369, 493-496.
[Sakharov 1987a] Sakharov, I.Y.; Danilov, S.M.; Sukhova, N.V. Isolation of human liver angiotensin-converting enzyme by chromatofocusing (1987), Anal. Biochem., 166, 14-17.
[Ehlers 1986] Ehlers, M.R.W.; Maeder, D.L.; Kirsch, R.E. Rapid affinity chromatographic purification of human lung and kidney angiotensin-converting enzyme with the novel N-carboxyalkyl dipeptide inhibitor N-[1(S)-carboxy-5-aminopentyl]glycylglycine (1986), Biochim. Biophys. Acta, 883, 361-372.
[Lanzillo 1985] Lanzillo, J.J.; Stevens, J.; Dasarathy, Y.; Yotsumoto, H.; Fanburg, B.L. Angiotensin-converting enzyme from human tissues. Physicochemical, catalytic, and immunological properties (1985), J. Biol. Chem., 260, 14938-14944.
[Taira 1985] Taira, H.; Mizutani, S.; Kurauchi, O.; Narita, O.; Tomoda, Y. Rapid purification of human placental angiotensin I converting enzyme by captopril affinity chromatography (1985), J. Chromatogr., 339, 399-403.
[Corvol 1995] Corvol, P.; Williams, T.A.; Soubrier, F. Peptidyl dipeptidase A: angiotensin I-converting enzyme (1995), Methods Enzymol., 248, 283-305.
[Takada 1981] Takada, Y.; Hiwada, K.; Kokubu, T. Isolation and characterization of angiotensin converting enzyme from human kidney (1981), J. Biochem., 90, 1309-1319.
[Harris 1981] Harris, R.B.; Ohlsson, J.T.; Wilson, I.B. Purification of human serum angiotensin I-converting enzyme by affinity chromatography (1981), Anal. Biochem., 111, 227-234.
[Nishimura 1978] Nishimura, K.; Yoshida, N.; Hiwada, K.; Ueda, E.; Kokubu, T. Properties of three different forms of angiotensin I-converting enzyme from human lung (1978), Biochim. Biophys. Acta, 522, 229-237.
[Lanzillo 1977a] Lanzillo, J.J.; Fanburg, B.L. Angiotensin I converting enzyme from human plasma (1977), Biochemistry, 16, 5491-5495.
[Depierre 1978] Depierre, D.; Bargetzi, J.P.; Roth, M. Dipeptidyl carboxypeptidase from human seminal plasma (1978), Biochim. Biophys. Acta, 523, 469-476.
[Bull 1985] Bull, H.G.; Thornberry, N.A.; Cordes, E.H. Purification of angiotensin-converting enzyme from rabbit lung and human plasma by affinity chromatography (1985), J. Biol. Chem., 260, 2963-2972.
[Wei 1992] Wei, L.; Clauser, E.; Alhenc-Gelas, F.; Corvol, P. The two homologous domains of human angiotensin I-converting enzyme interact differently with competitive inhibitors (1992), J. Biol. Chem., 267, 13398-13405.
[Miska 1990] Miska, W.; Croseck, H.; Schill, W.B. Proteins of the kallikrein-kinin system in human semen. Isolation and properties of kininase II (1990), Andrologia, 22 Suppl 1, 178-184.
[Mathey 1989] Mathey, A.; Reuter, G. Microbial synthesis of metabolites with antihypertensive activity: aspects of fermentation derived inhibitors of angiotensin-converting enzyme (ACE) (1989), J. Basic Microbiol., 29, 623-639.
[Araujo 2000] Araujo, M.C.; Melo, R.L.; Cesari, M.H.; Juliano, M.A.; Juliano, L.; Carmona, A.K. Peptidase specificity characterization of C- and N-terminal catalytic sites of angiotensin I-converting enzyme (2000), Biochemistry, 39, 8519-8525.
[Cotton 2002] Cotton, J.; Hayashi, M.A.F.; Cuniasse, P.; Vazeux, G.; Ianzer, D.; De Camargo, A.C.M.; Dive, V. Selective inhibition of the C-domain of angiotensin I converting enzyme by bradykinin potentiating peptides (2002), Biochemistry, 41, 6065-6071.
[Hu 2001] Hu, J.; Igarashi, A.; Kamata, M.; Nakagawa, H. Angiotensin-converting enzyme degrades Alzheimer amyloid beta-peptide (Abeta); retards Abeta aggregation, deposition, fibril formation; and inhibits cytotoxicity (2001), J. Biol. Chem., 276, 47863-47868.
[Farias 2006] Farias, S.L.; Sabatini, R.A.; Sampaio, T.C.; Hirata, I.Y.; Cezari, M.H.; Juliano, M.A.; Sturrock, E.D.; Carmona, A.K.; Juliano, L. Angiotensin I-converting enzyme inhibitor peptides derived from the endostatin-containing NC1 fragment of human collagen XVIII (2006), Biol. Chem., 387, 611-616.
[Levitt 2006] Levitt, D.G.; Schoemaker, R.C. Human physiologically based pharmacokinetic model for ACE inhibitors: ramipril and ramiprilat (2006), BMC Clin. Pharmacol., 6, 1.
[Brunner 2004] Brunner, D.B.; Desponds, G.; Biollaz, J.; Keller, I.; Ferber, F.; Gavras, H.; Brunner, H.R.; Schelling, J.L. Effect of a new angiotensin converting enzyme inhibitor MK 421 and its lysine analogue on the components of the renin system in healthy subjects. (discussion S785-777) 1981 (2004), Br. J. Clin. Pharmacol., 58, S778-784.
[Hayashi 2006] Hayashi, K.; Miyagawa, K.; Sato, K.; Ueda, R.; Dohi, Y. Temocapril, an angiotensin converting enzyme inhibitor, ameliorates age-related increase in carotid arterial stiffness in normotensive subjects (2006), Cardiology, 106, 190-194.
[Sturrock 2004] Sturrock, E.D.; Natesh, R.; van Rooyen, J.M.; Acharya, K.R. Structure of angiotensin I-converting enzyme (2004), Cell. Mol. Life Sci., 61, 2677-2686.
[Lam 2007] Lam, L.H.; Shimamura, T.; Sakaguchi, K.; Noguchi, K.; Ishiyama, M.; Fujimura, Y.; Ukeda, H. Assay of angiotensin I-converting enzyme-inhibiting activity based on the detection of 3-hydroxybutyric acid (2007), Anal. Biochem., 364, 104-111.
[Corradi 2007] Corradi, H.R.; Chitapi, I.; Sewell, B.T.; Georgiadis, D.; Dive, V.; Sturrock, E.D.; Acharya, K.R. The structure of testis angiotensin-converting enzyme in complex with the C domain-specific inhibitor RXPA380 (2007), Biochemistry, 46, 5473-5478.
[Redelinghuys 2006] Redelinghuys, P.; Nchinda, A.T.; Chibale, K.; Sturrock, E.D. Novel ketomethylene inhibitors of angiotensin I-converting enzyme (ACE): inhibition and molecular modelling (2006), Biol. Chem., 387, 461-466.
[Deaton 2008a] Deaton, D.N.; Graham, K.P.; Gross, J.W.; Miller, A.B. Thiol-based angiotensin-converting enzyme 2 inhibitors: P1 modifications for the exploration of the S1 subsite (2008), Bioorg. Med. Chem. Lett., 18, 1681-1687.
[Deaton 2008b] Deaton, D.N.; Gao, E.N.; Graham, K.P.; Gross, J.W.; Miller, A.B.; Strelow, J.M. Thiol-based angiotensin-converting enzyme 2 inhibitors: P1 modifications for the exploration of the S1 subsite (2008), Bioorg. Med. Chem. Lett., 18, 732-737.
[Garcia-Pavia 2007] Garcia-Pavia, P.; Tomas, J.M.; Alonso-Pulpon, L. Late-onset angioedema due to an angiotensin-converting enzyme inhibitor (2007), Can. J. Cardiol., 23, 315-316.
[Ceconi 2007a] Ceconi, C.; Francolini, G.; Bastianon, D.; Gitti, G.L.; Comini, L.; Ferrari, R. Differences in the effect of angiotensin-converting enzyme inhibitors on the rate of endothelial cell apoptosis: in vitro and in vivo studies (2007), Cardiovasc. Drugs Ther., 21, 423-429.
[Murray 2007] Murray, B.A.; FitzGerald, R.J. Angiotensin converting enzyme inhibitory peptides derived from food proteins: biochemistry, bioactivity and production (2007), Curr. Pharm. Des., 13, 773-791.
[Goossens 2006] Goossens, G.H.; Blaak, E.E.; Schiffers, P.M.; Saris, W.H.; Baak, M.A. Effect of short-term ACE inhibitor treatment on peripheral insulin sensitivity in obese insulin-resistant subjects (2006), Diabetologia, 49, 3009-3016.
[Ceconi 2007b] Ceconi, C.; Francolini, G.; Olivares, A.; Comini, L.; Bachetti, T.; Ferrari, R. Angiotensin-converting enzyme (ACE) inhibitors have different selectivity for bradykinin binding sites of human somatic ACE (2007), Eur. J. Pharmacol., 577, 1-6.
[Lew 2008] Lew, R.A.; Warner, F.J.; Hanchapola, I.; Yarski, M.A.; Manohar, J.; Burrell, L.M.; Smith, A.I. Angiotensin-converting enzyme 2 catalytic activity in human plasma is masked by an endogenous inhibitor (2008), Exp. Physiol., 93, 685-693.
[Andujar-Sanchez 2007] Andujar-Sanchez, M.; Jara-Perez, V.; Camara-Artigas, A. Thermodynamic determination of the binding constants of angiotensin-converting enzyme inhibitors by a displacement method (2007), FEBS Lett., 581, 3449-3454.
[Hirota 2007] Hirota, T.; Ohki, K.; Kawagishi, R.; Kajimoto, Y.; Mizuno, S.; Nakamura, Y.; Kitakaze, M. Casein hydrolysate containing the antihypertensive tripeptides Val-Pro-Pro and Ile-Pro-Pro improves vascular endothelial function independent of blood pressure-lowering effects: contribution of the inhibitory action of angiotensin-converting enzyme (2007), Hypertens. Res., 30, 489-496.
[van Guilder 2008] van Guilder, G.P.; Pretorius, M.; Luther, J.M.; Byrd, J.B.; Hill, K.; Gainer, J.V.; Brown, N.J. Bradykinin type 2 receptor BE1 genotype influences bradykinin-dependent vasodilation during angiotensin-converting enzyme inhibition (2008), Hypertension, 51, 454-459.
[Khan 2007] Khan, M.U.; Baig, M.A.; Javed, R.A.; Ali, S.; Qamar, U.R.; Vasavada, B.C.; Khan, I.A. Benazepril induced isolated visceral angioedema: a rare and under diagnosed adverse effect of angiotensin converting enzyme inhibitors (2007), Int. J. Cardiol., 118, e68-e69.
[Kum 2008] Kum, L.C.; Yip, G.W.; Lee, P.W.; Lam, Y.Y.; Wu, E.B.; Chan, A.K.; Fung, J.W.; Chan, J.Y.; Zhang, Q.; Kong, S.L.; Yu, C.M. Comparison of angiotensin-converting enzyme inhibitor alone and in combination with irbesartan for the treatment of heart failure (2008), Int. J. Cardiol., 125, 16-21.
[Coppo 2007] Coppo, R.; Peruzzi, L.; Amore, A.; Piccoli, A.; Cochat, P.; Stone, R.; Kirschstein, M.; Linne, T. IgACE: a placebo-controlled, randomized trial of angiotensin-converting enzyme inhibitors in children and young people with IgA nephropathy and moderate proteinuria (2007), J. Am. Soc. Nephrol., 18, 1880-1888.
[White 2007] White, W.B. Angiotensin-converting enzyme inhibitors in the treatment of hypertension: an update (2007), J. Clin. Hypertens., 9, 876-882.
[Doulton 2006] Doulton, T.W.; Saggar-Malik, A.K.; He, F.J.; Carney, C.; Markandu, N.D.; Sagnella, G.A.; MacGregor, G.A. The effect of sodium and angiotensin-converting enzyme inhibition on the classic circulating renin-angiotensin system in autosomal-dominant polycystic kidney disease patients (2006), J. Hypertens., 24, 939-945.
[Laggner 2007] Laggner, H.; Hermann, M.; Esterbauer, H.; Muellner, M.K.; Exner, M.; Gmeiner, B.M.; Kapiotis, S. The novel gaseous vasorelaxant hydrogen sulfide inhibits angiotensin-converting enzyme activity of endothelial cells (2007), J. Hypertens., 25, 2100-2104.
[Zou 2007] Zou, K.; Yamaguchi, H.; Akatsu, H.; Sakamoto, T.; Ko, M.; Mizoguchi, K.; Gong, J.S.; Yu, W.; Yamamoto, T.; Kosaka, K.; Yanagisawa, K.; Michikawa, M. Angiotensin-converting enzyme converts amyloid beta-protein 1-42 (Abeta(1-42)) to Abeta(1-40), and its inhibition enhances brain Abeta deposition (2007), J. Neurosci., 27, 8628-8635.
[Kohlstedt 2006] Kohlstedt, K.; Gershome, C.; Friedrich, M.; Mueller-Esterl, W.; Alhenc-Gelas, F.; Busse, R.; Fleming, I. Angiotensin-converting enzyme (ACE) dimerization is the initial step in the ACE inhibitor-induced ACE signaling cascade in endothelial cells (2006), Mol. Pharmacol., 69, 1725-1732.
[Kraemer 2006] Kraemer, H.H.; Schmidt, K.; Leis, S.; Schmelz, M.; Sommer, C.; Birklein, F. Angiotensin converting enzyme has an inhibitory role in CGRP metabolism in human skin (2006), Peptides, 27, 917-920.
[Watermeyer 2008] Watermeyer, J.M.; Kroeger, W.L.; O'Neill, H.G.; Sewell, B.T.; Sturrock, E.D. Probing the basis of domain-dependent inhibition using novel ketone inhibitors of angiotensin-converting enzyme (2008), Biochemistry, 47, 5942-5950.
[Brugts 2008] Brugts, J.J.; Danser, A.H.; de Maat, M.P.; den Uil, C.A.; Boersma, E.; Ferrari, R.; Simoons, M.L. Pharmacogenetics of ACE inhibition in stable coronary artery disease: steps towards tailored drug therapy (2008), Curr. Opin. Cardiol., 23, 296-301.
[Ramesar 2008] Ramesar, S.; Baijnath, H.; Govender, T.; Mackraj, I. Angiotensin I-converting enzyme inhibitor activity of nutritive plants in KwaZulu-Natal (2008), J. Med. Food, 11, 331-336.
[Kohlstedt 2009] Kohlstedt, K.; Gershome, C.; Trouvain, C.; Hofmann, W.K.; Fichtlscherer, S.; Fleming, I. Angiotensin-converting enzyme (ACE) inhibitors modulate cellular retinol-binding protein 1 and adiponectin expression in adipocytes via the ACE-dependent signaling cascade (2009), Mol. Pharmacol., 75, 685-692.
[Pentzien 2008] Pentzien, A.K.; Meisel, H. Transepithelial transport and stability in blood serum of angiotensin-I-converting enzyme inhibitory dipeptides (2008), Z. Naturforsch. C, 63, 451-459.
[Cesari 2009] Cesari, M.; Kritchevsky, S.B.; Atkinson, H.H.; Penninx, B.W.; Di Bari, M.; Tracy, R.P.; Pahor, M. Angiotensin-converting enzyme inhibition and novel cardiovascular risk biomarkers: results from the trial of angiotensin converting enzyme inhibition and novel cardiovascular risk factors (TRAIN) study (2009), Am. Heart J., 157, 334e1-334e8.
[Levy 2010] Levy, P.D.; Nandyal, D.; Welch, R.D.; Sun, J.L.; Pieper, K.; Ghali, J.K.; Fonarow, G.C.; Gheorgiade, M.; OConnor, C.M. Does aspirin use adversely influence intermediate-term postdischarge outcomes for hospitalized patients who are treated with angiotensin-converting enzyme inhibitors or angiotensin receptor blockers? Organized Program to Facilitate Life-Saving Treatment in Hospitalized Patients with Heart Failure (OPTIMIZE-HF) (2010), Am. Heart J., 159, 222-230.e2.
[Milonas 2010] Milonas, C.; Jernberg, T.; Lindbaeck, J.; Agewall, S.; Wallentin, L.; Stenestrand, U.; Stenestrand, U. Effect of angiotensin-converting enzyme inhibition on one-year mortality and frequency of repeat acute myocardial infarction in patients with acute myocardial infarction (2010), Am. J. Cardiol., 105, 1229-1234.
[Bertrand 2009] Bertrand, M.E.; Fox, K.M.; Remme, W.J.; Ferrari, R.; Simoons, M.L. Angiotensin-converting enzyme inhibition with perindopril in patients with prior myocardial infarction and/or revascularization: a subgroup analysis of the EUROPA trial (2009), Arch. Cardiovasc. Dis., 102, 89-96.
[Watermeyer 2010] Watermeyer, J.M.; Kroeger, W.L.; ONeill, H.G.; Sewell, B.T.; Sturrock, E.D. Characterization of domain-selective inhibitor binding in angiotensin-converting enzyme using a novel derivative of lisinopril (2010), Biochem. J., 428, 67-74.
[Bas 2010b] Bas, M.; Hoffmann, T.K.; Tiemann, B.; Dao, V.T.; Bantis, C.; Balz, V.; Schultz-Coulon, H.J.; Stark, T.; Schuler, P.; Greve, J.; Ivens, K.; Bier, H.; Kojda, G. Potential genetic risk factors in angiotensin-converting enzyme-inhibitor-induced angio-oedema (2010), Br. J. Clin. Pharmacol., 69, 179-186.
[Blaes 2010] Blaes, A.H.; Gaillard, P.; Peterson, B.A.; Yee, D.; Virnig, B. Angiotensin converting enzyme inhibitors may be protective against cardiac complications following anthracycline chemotherapy (2010), Breast Cancer Res. Treat., 122, 585-593.
[Hoover 2010] Hoover, T.; Lippmann, M.; Grouzmann, E.; Marceau, F.; Herscu, P. Angiotensin converting enzyme inhibitor induced angio-oedema: a review of the pathophysiology and risk factors (2010), Clin. Exp. Allergy, 40, 50-61.
[Fried 2009] Fried, L.F.; Duckworth, W.; Zhang, J.H.; OConnor, T.; Brophy, M.; Emanuele, N.; Huang, G.D.; McCullough, P.A.; Palevsky, P.M.; Seliger, S.; Warren, S.R.; Peduzzi, P.; Peduzzi, P. Design of combination angiotensin receptor blocker and angiotensin-converting enzyme inhibitor for treatment of diabetic nephropathy (VA NEPHRON-D) (2009), Clin. J. Am. Soc. Nephrol., 4, 361-368.
[Erdoes 2010] Erdoes, E.G.; Tan, F.; Skidgel, R.A. Angiotensin I-converting enzyme inhibitors are allosteric enhancers of kinin B1 and B2 receptor function (2010), Hypertension, 55, 214-220.
[Adarkwah 2010] Adarkwah, C.C.; Gandjour, A. Cost-effectiveness of angiotensin-converting enzyme inhibitors and angiotensin II receptor blockers in newly diagnosed type 2 diabetes in Germany (2010), Int. J. Technol. Assess. Health Care, 26, 62-70.
[Guang 2009b] Guang, C.; Phillips, R.D. Plant food-derived angiotensin I converting enzyme inhibitory peptides (2009), J. Agric. Food Chem., 57, 5113-5120.
[Nogata 2009] Nogata, Y.; Nagamine, T.; Yanaka, M.; Ohta, H. Angiotensin I converting enzyme inhibitory peptides produced by autolysis reactions from wheat bran (2009), J. Agric. Food Chem., 57, 6618-6622.
[Wang 2010] Wang, S.R.; Chen, C.; Xiong, M.J.; Wu, L.P.; Ye, L.M. Quantitative retention-activity relationship models of angiotensin converting enzyme inhibitors using biopartitioning micellar chromatography (2010), J. Chromatogr. Sci., 48, 134-139.
[Jullien 2010] Jullien, N.; Makritis, A.; Georgiadis, D.; Beau, F.; Yiotakis, A.; Dive, V. Phosphinic tripeptides as dual angiotensin-converting enzyme C-domain and endothelin-converting enzyme-1 inhibitors (2010), J. Med. Chem., 53, 208-220.
[Gordon 2010] Gordon, K.; Balyasnikova, I.V.; Nesterovitch, A.B.; Schwartz, D.E.; Sturrock, E.D.; Danilov, S.M. Fine epitope mapping of monoclonal antibodies 9B9 and 3G8 to the N domain of angiotensin-converting enzyme (CD143) defines a region involved in regulating angiotensin-converting enzyme dimerization and shedding (2010), Tissue Antigens, 75, 136-150.
[Darewicz 2014] Darewicz, M.; Borawska, J.; Vegarud, G.E.; Minkiewicz, P.; Iwaniak, A. Angiotensin I-converting enzyme (ACE) inhibitory activity and ACE inhibitory peptides of salmon (Salmo salar) protein hydrolysates obtained by human and porcine gastrointestinal enzymes (2014), Int. J. Mol. Sci., 15, 14077-14101.
[Hocharoen 2013] Hocharoen, L.; Joyner, J.C.; Cowan, J.A. N- versus C-domain selectivity of catalytic inactivation of human angiotensin converting enzyme by lisinopril-coupled transition metal chelates (2013), J. Med. Chem., 56, 9826-9836.
[Masuyer 2012] Masuyer, G.; Schwager, S.L.; Sturrock, E.D.; Isaac, R.E.; Acharya, K.R. Molecular recognition and regulation of human angiotensin-I converting enzyme (ACE) activity by natural inhibitory peptides (2012), Sci. Rep., 2, 717.
[Kryukova 2015] Kryukova, O.V.; Tikhomirova, V.E.; Golukhova, E.Z.; Evdokimov, V.V.; Kalantarov, G.F.; Trakht, I.N.; Schwartz, D.E.; Dull, R.O.; Gusakov, A.V.; Uporov, I.V.; Kost, O.A.; Danilov, S.M. Tissue specificity of human angiotensin I-converting enzyme (2015), PLoS ONE, 10, e0143455 .